DVU0151 regulon
Desulfovibrio desulfuricans subsp. desulfuricans str. ATCC 27774, RegPrecise 3

Biological process: Metabolite transport
Regulator family: Fis
Regulator locus tag: Ddes_1643
Regulog: DVU0151 - Desulfovibrionales
Regulator type: Transcription factor
Size: 3 genes in 1 operons
Method: comparative genomics reconstruction; positions are relative to the first gene's start codon

Regulated operons:
- Ddes_1642-Ddes_1641-Ddes_1640. Sites: TTTTTCGCGCAAAA at -166 (score 4.6); TTTTTCACATTCAC at -94 (score 4.3). Genes: Ddes_1642: hypothetical membrane protein; Ddes_1641: TSUP family transmembrane protein; Ddes_1640: lipoprotein, putative.
